Ankrah2021 - Genome scale metabolic model of Drosophila gut microbe Acetobacter tropicalis (BioModels MODEL2002040004): Asparagine biosynthesis
Organism: Acetobacter tropicalis
1 reaction and 1 gene.

- L-Aspartate + ATP + L-Glutamine + H2O => AMP + L-Asparagine + L-Glutamate + H+ + Diphosphate in the cytoplasm. Asparagine synthase (glutamine-hydrolysing) (EC 6.3.5.4), encoded by AtDm6_2423.